Capsaicin
unclassified Rodentia, Comparative Toxicogenomics Database, MeSH D002211

Interactions in context:
- GRK6 protein inhibits the reaction [[IL1B protein co-treated with TRPV1 protein] promotes the reaction [Capsaicin results in increased abundance of Calcium]] (PMID 18687398)
- [IL1B protein co-treated with TRPV1 protein] promotes the reaction [Capsaicin results in increased abundance of Calcium] (PMID 18687398)
